MNXR195912: reaction in the MetaNetX namespace

Reaction: 10beta,14beta-dihydroxytaxa-4(20),11-dien-5alpha-yl acetate (MNXM1369796) = 10-deacetyl-2-debenzoylbaccatin III (MNXM1976)
Not balanced or not checked.
Compounds:
- 10beta,14beta-dihydroxytaxa-4(20),11-dien-5alpha-yl acetate (MNXM1369796; metacycM:CPD-9194), C22H34O4, charge 0, SMILES C=C1[C@@H](OC(C)=O)CC[C@@]2(C)C[C@H](O)C3=C(C)CC(O)[C@@H](C[C@H]12)C3(C)C
- 10-deacetyl-2-debenzoylbaccatin III (MNXM1976; chebi:32897), C22H32O9, charge 0, SMILES CC(=O)O[C@@]12CO[C@@H]1C[C@H](O)[C@@]1(C)C(=O)[C@H](O)C3=C(C)[C@@H](O)C[C@@](O)([C@@H](O)[C@H]21)C3(C)C

The same reaction in each source database:
- MetaCyc RXN-8863: 10beta,14beta-dihydroxytaxa-4(20),11-dien-5alpha-yl acetate = 10-deacetyl-2-debenzoylbaccatin III
